Triggering the expression of a silent gene cluster from genetically intractable bacteria results in scleric acid discovery †Electronic supplementary information (ESI) available: Supplementary methods and results; Tables S1–S6; Fig. S1–S22. See DOI: 10.1039/c8sc03814g
Triggering the expression of a silent gene cluster from genetically intractable bacteria results in scleric acid discovery †Electronic supplementary information (ESI) available: Supplementary methods and results; Tables S1–S6; Fig. S1–S22. See DOI: 10.1039/c8sc03814g . Fabrizio Alberti, et al. Chem Sci. 2019 Jan 14;10(2):453-463. PMC6335953, Fig. 4

. Proposed biosynthetic pathway to scleric acid.
